D-Glutamine and D-glutamate metabolism in Streptococcus pneumoniae R6
Subsystem of Dias2019 - GSM model of S. pneumoniae R6 (BioModels BIOMD0000001090), a genome-scale metabolic model of Streptococcus pneumoniae R6. It holds 5 reactions and 7 genes.

reaction | equation | compartment | EC | gene rule | PMID
R00248_C3_cytop: 2-Oxoglutarate+NH3+NADPH+H+=>L-Glutamate+NADP++H2O | 2-Oxoglutarate + H+ + NH3 + NADPH => H2O + NADP+ + L-Glutamate | cytoplasmic | 1.4.1.13, 1.4.1.3, 1.4.1.4 | gdhA [spr1181] | -
R00260_C3_cytop: L-Glutamate<=>D-Glutamate | L-Glutamate <=> D-Glutamate | cytoplasmic | 5.1.1.3 | murI [spr1696] | -
R02783_C3_cytop: ATP+UDP-N-acetylmuramoyl-L-alanine+D-Glutamate=>ADP+Orthophosphate+UDP-N-acetylmuramoyl-L-alanyl-D-glutamate | ATP + D-Glutamate + UDP-N-acetylmuramoyl-L-alanine => UDP-N-acetylmuramoyl-L-alanyl-D-glutamate + Orthophosphate + ADP | cytoplasmic | 6.3.2.9 | murD [spr0603] | -
R00256_C3_cytop: L-Glutamate+NH3=>L-Glutamine+H2O | NH3 + L-Glutamate => H2O + L-Glutamine | cytoplasmic | 1.4.1.13, 1.4.7.1, 3.5.1.2, 3.5.1.38, 6.3.5.4, 6.3.5.5 | spr0789 or carA [spr1154] or carB [spr1153] | -
R03193_C3_cytop: ATP+UDP-N-acetylmuramate+L-Alanine=>ADP+Orthophosphate+UDP-N-acetylmuramoyl-L-alanine | UDP-N-acetylmuramate + ATP + L-Alanine => Orthophosphate + UDP-N-acetylmuramoyl-L-alanine + ADP | cytoplasmic | 6.3.2.8 | murC [spr1373] | -

Genes: gdhA, murI, murD, murC, spr0789, carA, carB